Organism: Mus musculus

Ligands in cell-cell communication lists:
1. Retinal: listed by MEBOCOST; metabolite nuclear receptor
2. Vitamin A: listed by MEBOCOST; metabolite nuclear receptor
3. beta-Carotene: listed by MEBOCOST; metabolite nuclear receptor

Receptor: Rarb
Protein name: Retinoic acid receptor beta